Cannabinoid biosynthesis pathway as described by Lewis et al
Nutritive Value and Cannabinoid Potency of Diverse
Hemp (Cannabis sativa L.) Varieties
Grown under Different Light Conditions and Harvested across Multiple
Time Points as a Possible Feed Source for Livestock. Jennifer M. Duringer, et al. J Agric Food Chem. 2026 Apr 30;74(18). PMC13178076, F1

Cannabinoid biosynthesis pathway as described by Lewis et al. (2017). (The delta symbol indicates a thermal reaction.)

Candidate Homo sapiens genes, from OCR of the figure and alias matching: CBL, MMAA, OPN1MW, KCNK1, ADHFE1, SERPINA6, GBA3, WAS
